Candidate Homo sapiens genes, from OCR of the figure and alias matching: IRS1, PTEN, RHO, EIF4E, CCND1

Caption: Activated receptor tyrosine kinases (RTKs) signal through scaffolding adaptors (e.g. IRS-1) that activate PI-3kinase. Pten suppresses the activation of Akt. Deletion of Pten leads to the hyperactivation Akt, loss of FoxO function, and activation of the mTorc1 and mTorc2 complexes. Important target genes of FoxO include regulators of cell death (e.g. Bim-1 and Fas-L), cell cycle progression (e.g. p21Cip1 and p27Kip1), and ROS detoxification (e.g. catalase and MnSOD). There are multiple pathways downstream of activated mTorc1, including S6 kinase (which regulates protein synthesis and ribosome biogenesis) and 4E-BP1 (which regulates cap-dependent translation). Rapamycin treatment reduces the activation of S6K, reduces the inhibition of 4E-BP and rescues the function of Pten-deficient HSCs. Although Akt activation leads to mTorc1 activation, mTorc1 activation can reduce Akt activation by a negative feedback mechanism involving S6K. Rapamycin treatment can disrupt this negative feedback mechanism and therefore increase Akt signaling, which affects the many effectors that lie downstream of Akt. Downstream targets of mTorc2 include kinases such as PKCα Rho, Rac, and Akt. Prolonged rapamycin treatment has been demonstrated to also inhibit assembly of the mTorc2 complex by sequestering mTor, leading to decreased Akt activation. This finding raises the possibility that rapamycin treatment may also restore FoxO function in Pten-deficient HSCs by inhibiting mTorc2. Abbreviations (RTKs, receptor tyrosine kinases; IRS-1, insulin receptor substrate-1; PI-3K, phosphatidylinositol-3-OH kinase; Fas-L, Fas ligand; MnSOD, manganese superoxide dismutase; mTorc1, mTor complex 1; mTorc2, mTor complex 2; 4E-BP1, eukaryotic translation initiation factor 4E binding protein 1; eIF4E, eukaryotic translation initiation factor 4E; S6K, S6 kinase; PKCα, protein kinase C alpha)
Paper: The PI-3kinase pathway in hematopoietic stem cells and leukemia-initiating cells: a mechanistic difference between normal and cancer stem cells. Ömer H. Yilmaz, et al. Blood Cells Mol Dis. ;41(1):73-76. PMC2517145, F1
Pathway figure: PI-3kinase pathway in hematopoietic stem cells and leukemia-initiating cells: a mechanistic difference between normal and cancer stem cells
